MNXR96360: Benzyl alcohol transport in via proton symport (periplasm)

Reaction: PMF [side 1] + benzyl alcohol [side 1] = PMF [side 2] + benzyl alcohol [side 2]
Mass and charge balanced. Transport between compartments.
Compounds:
- PMF (MNXM01; mnx:PMF), H, charge 1, SMILES [H+]
- benzyl alcohol (MNXM562; chebi:17987), C7H8O, charge 0, SMILES OCC1=CC=CC=C1

The same reaction in each source database:
- BiGG BZALCt2pp (Benzyl alcohol transport in via proton symport (periplasm)): H+ [cytosol] + Benzyl alcohol [cytosol] = H+ [periplasm] + Benzyl alcohol [periplasm]
